MetaCyc pathway: 4-aminobutanoate degradation IV

2 reactions in ModelSEED biochemistry, ordered through shared intermediates.

1. rxn24212 | 4-aminobutyrate transaminase (pyruvate dependent) | Pyruvate + GABA <=> L-Alanine + 4-Oxobutanoate | EC 2.6.1.-, 2.6.1.19, 2.6.1.96; dG'0 1.5 +/- 0.4 kcal/mol (eQuilibrator)
2. rxn00508 | Succinate-semialdehyde:NAD+ oxidoreductase | H2O + NAD + 4-Oxobutanoate => NADH + Succinate + 2 H+ | EC 1.2.1.16, 1.2.1.24; dG'0 -8.0 +/- 0.7 kcal/mol (eQuilibrator)

Classes: 4-Aminobutanoate Degradation; L-glutamate Degradation; Amine and Polyamine Degradation; Proteinogenic Amino Acid Degradation; Amino Acid Degradation; Degradation/Utilization/Assimilation

Contained in: L-glutamate degradation IV